Reaction: a 1-acyl-sn-glycero-3-phospho-L-serine (MNXM733045) + H2O (WATER) = a fatty acid (MNXM739618) + sn-glycero-3-phospho-L-serine (MNXM741695)
Not balanced or not checked.
Compounds:
- a 1-acyl-sn-glycero-3-phospho-L-serine (MNXM733045; chebi:64379), C7H12NO9P*, charge -1, SMILES [*]C(=O)OC[C@@H](O)COP(=O)([O-])OC[C@H]([NH3+])C(=O)[O-]
- H2O (WATER; mnx:WATER), H2O, charge 0, SMILES [H]O[H]
- a fatty acid (MNXM739618; metacycM:Fatty-Acids), CO2*, charge -1, SMILES [*]C(=O)[O-]
- sn-glycero-3-phospho-L-serine (MNXM741695; chebi:64765), C6H13NO8P, charge -1, SMILES [NH3+][C@@H](COP(=O)([O-])OC[C@H](O)CO)C(=O)[O-]

The same reaction in each source database:
- MetaCyc: a 2-lysophosphatidylserine + H2O => glycerophosphoserine + a fatty acid + H+

Names: phosphatidylserine sn-1 acylhydrolase
EC numbers: 3.1.1.111 (phosphatidylserine sn-1 acylhydrolase)
Source identifiers: MetaCyc RXN-20544
MetaNetX MNXR164894
